NIPBL (Nipped-B homolog (Drosophila))
Signalling relations curated in SPIKE. Organism: Homo sapiens.

- Upstream: ATR regulates (effect not stated) NIPBL by phosphorylation. Stokes et al (Comb Lab) [Stokes 2007, PMID 18077418]
- Upstream: ATM regulates (effect not stated) NIPBL by phosphorylation [Matsuoka 2007, PMID 17525332]
- Interacts with: PRSS23 (IP) [PMID 16169070]; DBN1 (IP) [PMID 16169070]